# N1a-N1b:*-C7a:C8y-C8y
KEGG reaction class RC02264 (atom-type changes at the reaction centre, the different atoms and the matched atoms)

Substrate-product pairs:
* Capecitabine / 5'-Deoxy-5-fluorocytidine

Reactions:
* Capecitabine + H2O <=> 5'-Deoxy-5-fluorocytidine + 1-Pentanol + CO2 (R08220)

Pathways:
* Drug metabolism - other enzymes (rn00983)

Orthologs:
* carboxylesterase 1 [EC:3.1.1.1] (K01044)
* carboxylesterase 2 [EC:3.1.1.1 3.1.1.84 3.1.1.56] (K03927)
